Possible Homo sapiens genes, matched automatically to the figure's text: GPT, LPP, LPA

Caption: —Pathways of diacylglycerol synthesis in chloroplasts (A) and cyanobacteria (B). ACP, acyl carrier protein; PA, phosphatidic acid; PAP, phosphatidate phosphatase; Pi, inorganic phosphate. PlsB, PlsX, PlsY, ATS1, and ATS2 are gene names.
Paper: “Prokaryotic Pathway” Is Not Prokaryotic: Noncyanobacterial Origin of the Chloroplast Lipid Biosynthetic Pathway Revealed by Comprehensive Phylogenomic Analysis. Naoki Sato, et al. Genome Biol Evol. 2017 Nov;9(11):3162-3178. PMC5716074, F1
Pathway figure: “Prokaryotic Pathway” Is Not Prokaryotic: Noncyanobacterial Origin of the Chloroplast Lipid Biosynthetic Pathway Revealed by Comprehensive Phylogenomic Analysis
